2-heptaprenyl-6-hydroxyphenol (cpd25874) in ModelSEED biochemistry

formula C41H62O2, charge 0, mass 586.0; SMILES CC(C)=CCC/C(C)=C/CC/C(C)=C/CC/C(C)=C/CC/C(C)=C/CC/C(C)=C/CC/C(C)=C/Cc1cccc(O)c1O; InChIKey OOYKEXOZUBWOSX-NFDZFSPWSA-N

Synonyms: 3-(all-trans-heptaprenyl)benzene-1,2-diol; 3-[(2E,6E,10E,14E,18E,22E)-3,7,11,15,19,23,27-heptamethyloctacosa-2,6,10,14,18,22,26-heptaen-1-yl]benzene-1,2-diol

MetaCyc CPD-9854; ChEBI 84516

Formed in:
- NADPH + O2 + H+ + 2-heptaprenylphenol => H2O + NADP + 2-heptaprenyl-6-hydroxyphenol (rxn25458, EC 1.14.13.-)
Consumed in:
- S-Adenosyl-L-methionine + 2-heptaprenyl-6-hydroxyphenol <=> S-Adenosyl-homocysteine + H+ + 2-methoxy-6-(all-trans-heptaprenyl)phenol (rxn22481, EC 2.1.1.222)